L-methionine biosynthesis via salvage pathway in Shewanella sediminis (strain HAW-EB3)

Class: Amino-acid biosynthesis

Sub-pathway: S-methyl-5-thio-alpha-D-ribose 1-phosphate from S-methyl-5'-thioadenosine (hydrolase route)
Step 1 of 2: 5'-methylthioadenosine/S-adenosylhomocysteine nucleosidase, gene mtnN (Ssed_1115), UniProt A8FSA3, EC 3.2.2.9
  S-adenosyl-L-homocysteine + H2O = S-(5-deoxy-D-ribos-5-yl)-L-homocysteine + adenine [RHEA:17805]
  S-methyl-5'-thioadenosine + H2O = 5-(methylsulfanyl)-D-ribose + adenine [RHEA:13617]
  5'-deoxyadenosine + H2O => 5-deoxy-D-ribose + adenine [RHEA:29859]
  Evidence for the pathway: by sequence model

Sub-pathway: L-methionine from S-methyl-5-thio-alpha-D-ribose 1-phosphate
Step 3 of 6: Enolase-phosphatase E1, gene mtnC (Ssed_4454), UniProt A8G1T3, EC 3.1.3.77
  5-methylsulfanyl-2,3-dioxopentyl phosphate + H2O = 1,2-dihydroxy-5-(methylsulfanyl)pent-1-en-3-one + phosphate [RHEA:21700]
  Cofactors: Mg(2+)
  Evidence for the pathway: by sequence model
Step 4 of 6: Enolase-phosphatase E1, gene mtnC (Ssed_4454), UniProt A8G1T3, EC 3.1.3.77
  5-methylsulfanyl-2,3-dioxopentyl phosphate + H2O = 1,2-dihydroxy-5-(methylsulfanyl)pent-1-en-3-one + phosphate [RHEA:21700]
  Cofactors: Mg(2+)
  Function: Bifunctional enzyme that catalyzes the enolization of 2,3-diketo-5-methylthiopentyl-1-phosphate (DK-MTP-1-P) into the intermediate 2-hydroxy-3-keto-5-methylthiopentenyl-1-phosphate (HK-MTPenyl-1-P), which is then dephosphorylated to form the acireductone 1,2-dihydroxy-3-keto-5-methylthiopentene (DHK-MTPene).
  Evidence for the pathway: by sequence model
